Glycan: (Glc)6
KEGG glycan G07101

Properties:
  Mass: 990.9
  Composition: (Glc)6

Cross-references:
  CCSD
  GlyTouCan: G21454XY
  JCGGDB: JCGG-STR012951
